Pathway: dTTP biosynthesis
Organism: Bdellovibrio bacteriovorus (strain ATCC 15356 / DSM 50701 / NCIMB 9529 / HD100)

Class: Pyrimidine metabolism

Member: Thymidylate synthase, gene thyA (Bd3230), UniProt Q6MID2, EC 2.1.1.45
  dUMP + (6R)-5,10-methylene-5,6,7,8-tetrahydrofolate = 7,8-dihydrofolate + dTMP [RHEA:12104]
  Location: Cytoplasm
  Evidence for the pathway: by sequence model
